Diglucosyl-diacylglycerol biosynthesis in Bacillus anthracis (strain CDC 684 / NRRL 3495)

Class: Glycolipid metabolism

Member: Processive diacylglycerol beta-glucosyltransferase, gene ugtP (BAMEG_4095), UniProt C3LHC1, EC 2.4.1.315
  a 1,2-diacyl-3-O-(beta-D-glucopyranosyl)-sn-glycerol + UDP-alpha-D-glucose = a 1,2-diacyl-3-O-(beta-D-Glc-(1->6)-beta-D-Glc)-sn-glycerol + UDP + H(+) [RHEA:39031]
  a 1,2-diacyl-3-O-(beta-D-Glc-(1->6)-beta-D-Glc)-sn-glycerol + UDP-alpha-D-glucose = a 1,2-diacyl-3-O-(beta-D-Glc-(1->6)-beta-D-Glc-(1->6)-beta-D-Glc)-sn-glycerol + UDP + H(+) [RHEA:39027]
  a 1,2-diacyl-sn-glycerol + UDP-alpha-D-glucose = a 1,2-diacyl-3-O-(beta-D-glucopyranosyl)-sn-glycerol + UDP + H(+) [RHEA:17285]
  Location: Cell membrane
  Evidence for the pathway: by sequence model
